Sphingolipid biosynthetic pathways:
A Cell Cycle Checkpoint for the Endoplasmic Reticulum. Maho Niwa. Biochim Biophys Acta Mol Cell Res. ;1867(12):118825-118825. PMC7558805, F6

A. An abbreviated yeast sphingolipid biosynthetic pathway. Phytosphingosine (PHS) is highlighted. Treatment of cells with myriocin reduces PHS levels, while orm1Δ orm2Δ cells or Aureobasidin A (AbA) treatment of cells increases the PHS levels. B. A comparison of the human and yeast sphingolipid biosynthetic pathways.

Candidate Homo sapiens genes, from OCR of the figure and alias matching: CSH1, ORM1, ORM2
